One subsystem of iECSF_1327, a genome-scale metabolic model of Escherichia coli SE15: 52 reactions and 15 genes.

reaction | equation | compartment | EC | gene rule | PMID
Acyl-CoA dehydrogenase (butanoyl-CoA) | Butanoyl-CoA + FAD ⇌ Crotonoyl-CoA + FADH2 | cytosol | 1.3.99.3, 1.3.8.1, 1.3.99.-, 1.3.3.6, 1.3.8.7 | ECSF_0228 | -
3-hydroxyacyl-CoA dehydratase (3-hydroxybutanoyl-CoA) | (S)-3-Hydroxybutanoyl-CoA ⇌ Crotonoyl-CoA + H2O | cytosol | 4.2.1.150, 4.2.1.17, 4.2.1.55 | ECSF_3703 or ECSF_2217 | -
Acyl-CoA dehydrogenase (hexanoyl-CoA) | FAD + Hexanoyl-CoA (n-C6:0CoA) ⇌ FADH2 + Trans-Hex-2-enoyl-CoA | cytosol | 1.3.99.3 | ECSF_0228 | -
3-hydroxyacyl-CoA dehydratase (3-hydroxyhexanoyl-CoA) | (S)-3-Hydroxyhexanoyl-CoA ⇌ H2O + Trans-Hex-2-enoyl-CoA | cytosol | 4.2.1.17, 4.2.1.74 | ECSF_3703 or ECSF_2217 | -
Acyl-CoA dehydrogenase (octanoyl-CoA) | FAD + Octanoyl-CoA (n-C8:0CoA) ⇌ FADH2 + Trans-Oct-2-enoyl-CoA | cytosol | 1.3.99.3, 1.3.99.-, 1.3.3.6, 1.3.8.8, 1.3.8.7 | ECSF_0228 | -
3-hydroxyacyl-CoA dehydratase (3-hydroxyoctanoyl-CoA) | (S)-3-Hydroxyoctanoyl-CoA ⇌ H2O + Trans-Oct-2-enoyl-CoA | cytosol | 4.2.1.17, 4.2.1.74 | ECSF_3703 or ECSF_2217 | -
Acyl-CoA dehydrogenase (decanoyl-CoA) | Decanoyl-CoA (n-C10:0CoA) + FAD ⇌ Trans-Dec-2-enoyl-CoA + FADH2 | cytosol | 1.3.99.3 | ECSF_0228 | -
3-hydroxyacyl-CoA dehydratase (3-hydroxydecanoyl-CoA) | (S)-3-Hydroxydecanoyl-CoA ⇌ Trans-Dec-2-enoyl-CoA + H2O | cytosol | 4.2.1.17, 4.2.1.74 | ECSF_3703 or ECSF_2217 | -
Acyl-CoA dehydrogenase (dodecanoyl-CoA) | Dodecanoyl-CoA (n-C12:0CoA) + FAD ⇌ Trans-Dodec-2-enoyl-CoA + FADH2 | cytosol | 1.3.99.3, 1.3.99.-, 1.3.3.6, 1.3.8.8, 1.3.8.7 | ECSF_0228 | -
3-hydroxyacyl-CoA dehydratase (3-hydroxydodecanoyl-CoA) | (S)-3-Hydroxydodecanoyl-CoA ⇌ Trans-Dodec-2-enoyl-CoA + H2O | cytosol | 4.2.1.17, 4.2.1.74 | ECSF_3703 or ECSF_2217 | -
Acyl-CoA dehydrogenase (tetradecanoyl-CoA) | FAD + Tetradecanoyl-CoA (n-C14:0CoA) ⇌ FADH2 + Trans-Tetradec-2-enoyl-CoA | cytosol | 1.3.99.3, 1.3.8.9, 1.3.99.-, 1.3.3.6, 1.3.8.8, 1.3.8.7 | ECSF_0228 | -
3-cis-2-trans-enoyl-CoA isomerase | Tetradecenoyl-CoA (n-C14:1CoA) ⇌ Trans-Tetradec-2-enoyl-CoA | cytosol | 5.3.3.8 | ECSF_3703 | -
3-hydroxyacyl-CoA dehydratase (3-hydroxytetradecanoyl-CoA) | (S)-3-Hydroxytetradecanoyl-CoA ⇌ H2O + Trans-Tetradec-2-enoyl-CoA | cytosol | 4.2.1.17, 4.2.1.74 | ECSF_3703 or ECSF_2217 | -
Acyl-CoA dehydrogenase (octadecanoyl-CoA) | FAD + Stearoyl-CoA (n-C18:0CoA) ⇌ FADH2 + Trans-Octadec-2-enoyl-CoA | cytosol | - | ECSF_0228 | -
3-cis-2-trans-enoyl-CoA isomerase | Octadecenoyl-CoA (n-C18:1CoA) ⇌ Trans-Octadec-2-enoyl-CoA | cytosol | 5.3.3.8 | ECSF_3703 | -
3-hydroxyacyl-CoA dehydratase (3-hydroxyoctadecanoyl-CoA) | (S)-3-Hydroxyoctadecanoyl-CoA ⇌ H2O + Trans-Octadec-2-enoyl-CoA | cytosol | 4.2.1.134, 4.2.1.17 | ECSF_3703 or ECSF_2217 | -
3-cis-2-trans-enoyl-CoA isomerase | Hexadecenoyl-CoA (n-C16:1CoA) ⇌ Trans-Hexadec-2-enoyl-CoA | cytosol | 5.3.3.8 | ECSF_3703 | -
Acyl-CoA dehydrogenase (hexadecanoyl-CoA) | FAD + Palmitoyl-CoA (n-C16:0CoA) ⇌ FADH2 + Trans-Hexadec-2-enoyl-CoA | cytosol | 1.3.99.3, 1.3.8.9, 1.3.99.-, 1.3.3.6, 1.3.8.8, 1.3.8.7 | ECSF_0228 | -
3-hydroxyacyl-CoA dehydratase (3-hydroxyhexadecanoyl-CoA) | (S)-3-Hydroxyhexadecanoyl-CoA ⇌ H2O + Trans-Hexadec-2-enoyl-CoA | cytosol | 4.2.1.17, 4.2.1.74 | ECSF_3703 or ECSF_2217 | -
3-cis-2-trans-enoyl-CoA isomerase | Octadecenoyl-CoA (n-C18:1CoA) → Trans-Octadec-2-enoyl-CoA | cytosol | 5.3.3.8 | ECSF_3703 | -
3-cis-2-trans-enoyl-CoA isomerase | Hexadecenoyl-CoA (n-C16:1CoA) → Trans-Hexadec-2-enoyl-CoA | cytosol | 5.3.3.8 | ECSF_3703 | -
3-cis-2-trans-enoyl-CoA isomerase | Tetradecenoyl-CoA (n-C14:1CoA) → Trans-Tetradec-2-enoyl-CoA | cytosol | 5.3.3.8 | ECSF_3703 | -
Acetyl-CoA C-acetyltransferase | 2 Acetyl-CoA ⇌ Acetoacetyl-CoA + CoA | cytosol | 2.3.1.9 | ECSF_2106 or ECSF_2218 or ECSF_3702 | -
3-hydroxyacyl-CoA dehydrogenase (acetoacetyl-CoA) | Acetoacetyl-CoA + H+ + NADH ⇌ (S)-3-Hydroxybutanoyl-CoA + NAD+ | cytosol | 1.1.1.35 | ECSF_3703 or ECSF_2217 | -
3-hydroxyacyl-CoA dehydrogenase (acetoacetyl-CoA) | (S)-3-Hydroxybutanoyl-CoA + NAD+ → Acetoacetyl-CoA + H+ + NADH | cytosol | 1.1.1.35 | ECSF_3703 or ECSF_2217 | -
Acetyl-CoA C-acyltransferase (butanoyl-CoA) (r) | Acetyl-CoA + Butanoyl-CoA ⇌ 3-Oxohexanoyl-CoA + CoA | cytosol | 2.3.1.9, 2.3.1.16 | ECSF_2218 or ECSF_3702 | -
3-hydroxyacyl-CoA dehydrogenase (3-oxohexanoyl-CoA) | 3-Oxohexanoyl-CoA + H+ + NADH ⇌ (S)-3-Hydroxyhexanoyl-CoA + NAD+ | cytosol | 1.1.1.35, 1.1.1.211 | ECSF_3703 or ECSF_2217 | -
3-hydroxyacyl-CoA dehydrogenase (3-oxohexanoyl-CoA) | (S)-3-Hydroxyhexanoyl-CoA + NAD+ → 3-Oxohexanoyl-CoA + H+ + NADH | cytosol | 1.1.1.35, 1.1.1.211 | ECSF_3703 or ECSF_2217 | -
Acetyl-CoA C-acyltransferase (hexanoyl-CoA) (r) | Acetyl-CoA + Hexanoyl-CoA (n-C6:0CoA) ⇌ 3-Oxooctanoyl-CoA + CoA | cytosol | 2.3.1.9 | ECSF_2218 or ECSF_3702 | -
3-hydroxyacyl-CoA dehydrogenase (3-oxooctanoyl-CoA) | 3-Oxooctanoyl-CoA + H+ + NADH ⇌ (S)-3-Hydroxyoctanoyl-CoA + NAD+ | cytosol | 1.1.1.35, 1.1.1.211 | ECSF_3703 or ECSF_2217 | -
3-hydroxyacyl-CoA dehydrogenase (3-oxooctanoyl-CoA) | (S)-3-Hydroxyoctanoyl-CoA + NAD+ → 3-Oxooctanoyl-CoA + H+ + NADH | cytosol | 1.1.1.35, 1.1.1.211 | ECSF_2217 or ECSF_3703 | -
Acetyl-CoA C-acyltransferase (octanoyl-CoA) (r) | Acetyl-CoA + Octanoyl-CoA (n-C8:0CoA) ⇌ 3-Oxodecanoyl-CoA + CoA | cytosol | 2.3.1.9, 2.3.1.16 | ECSF_2218 or ECSF_3702 | -
3-hydroxyacyl-CoA dehydrogenase (3-oxodecanoyl-CoA) | 3-Oxodecanoyl-CoA + H+ + NADH ⇌ (S)-3-Hydroxydecanoyl-CoA + NAD+ | cytosol | 1.1.1.35, 1.1.1.211 | ECSF_3703 or ECSF_2217 | -
3-hydroxyacyl-CoA dehydrogenase (3-oxodecanoyl-CoA) | (S)-3-Hydroxydecanoyl-CoA + NAD+ → 3-Oxodecanoyl-CoA + H+ + NADH | cytosol | 1.1.1.35, 1.1.1.211 | ECSF_3703 or ECSF_2217 | -
Acetyl-CoA C-acyltransferase (decanoyl-CoA) (r) | Acetyl-CoA + Decanoyl-CoA (n-C10:0CoA) ⇌ 3-Oxododecanoyl-CoA + CoA | cytosol | 2.3.1.9 | ECSF_2218 or ECSF_3702 | -
3-hydroxyacyl-CoA dehydrogenase (3-oxododecanoyl-CoA) | 3-Oxododecanoyl-CoA + H+ + NADH ⇌ (S)-3-Hydroxydodecanoyl-CoA + NAD+ | cytosol | 1.1.1.35, 1.1.1.211 | ECSF_3703 or ECSF_2217 | -
3-hydroxyacyl-CoA dehydrogenase (3-oxododecanoyl-CoA) | (S)-3-Hydroxydodecanoyl-CoA + NAD+ → 3-Oxododecanoyl-CoA + H+ + NADH | cytosol | 1.1.1.35, 1.1.1.211 | ECSF_3703 or ECSF_2217 | -
Acetyl-CoA carboxylase | Acetyl-CoA + ATP + Bicarbonate → ADP + H+ + Malonyl CoA + Phosphate | cytosol | 6.4.1.2 | ECSF_0200 and ECSF_2193 and ECSF_3079 and ECSF_3080 | -
Malonyl-CoA-ACP transacylase | Acyl carrier protein + Malonyl CoA ⇌ CoA + Malonyl-[acyl-carrier protein] | cytosol | 2.3.1.85, 2.3.1.86, 2.3.1.0, 2.3.1.39, 2.3.1.- | ECSF_0993 and ECSF_0991 | -
Beta-ketoacyl-ACP synthase | Acetyl-ACP + H+ + Malonyl-[acyl-carrier protein] → Acyl carrier protein + Acetoacetyl-ACP + CO2 | cytosol | 2.3.1.180, 2.3.1.85, 2.3.1.86, 2.3.1.179, 2.3.1.-, 2.3.1.41 | ECSF_2200 or ECSF_0994 | -
Acetyl-CoA ACP transacylase | Acyl carrier protein + Acetyl-CoA ⇌ Acetyl-ACP + CoA | cytosol | 2.3.1.180, 2.3.1.85, 2.3.1.86, 2.3.1.179, 2.3.1.-, 2.3.1.38, 2.3.1.41 | ECSF_0993 and ECSF_0990 | -
Beta-ketoacyl-ACP synthase (2) | Acetyl-CoA + H+ + Malonyl-[acyl-carrier protein] → Acetoacetyl-ACP + CO2 + CoA | cytosol | 2.3.1.180 | ECSF_0990 | -
Malonyl-ACP decarboxylase | H+ + Malonyl-[acyl-carrier protein] → Acetyl-ACP + CO2 | cytosol | 4.1.1.87 | ECSF_2200 | -
Acetyl-CoA C-acyltransferase (dodecanoyl-CoA) (r) | Acetyl-CoA + Dodecanoyl-CoA (n-C12:0CoA) ⇌ 3-Oxotetradecanoyl-CoA + CoA | cytosol | 2.3.1.9, 2.3.1.16 | ECSF_2218 or ECSF_3702 | -
3-hydroxyacyl-CoA dehydrogenase (3-oxotetradecanoyl-CoA) | 3-Oxotetradecanoyl-CoA + H+ + NADH ⇌ (S)-3-Hydroxytetradecanoyl-CoA + NAD+ | cytosol | 1.1.1.35, 1.1.1.211 | ECSF_3703 or ECSF_2217 | -
3-hydroxyacyl-CoA dehydrogenase (3-oxotetradecanoyl-CoA) | (S)-3-Hydroxytetradecanoyl-CoA + NAD+ → 3-Oxotetradecanoyl-CoA + H+ + NADH | cytosol | 1.1.1.35, 1.1.1.211 | ECSF_3703 or ECSF_2217 | -
Acetyl-CoA C-acyltransferase (tetradecanoyl-CoA) (r) | Acetyl-CoA + Tetradecanoyl-CoA (n-C14:0CoA) ⇌ 3-Oxohexadecanoyl-CoA + CoA | cytosol | 2.3.1.9, 2.3.1.16, 2.3.1.155 | ECSF_2218 or ECSF_3702 | -
3-hydroxyacyl-CoA dehydrogenase (3-oxohexadecanoyl-CoA) | 3-Oxohexadecanoyl-CoA + H+ + NADH ⇌ (S)-3-Hydroxyhexadecanoyl-CoA + NAD+ | cytosol | 1.1.1.35, 1.1.1.211 | ECSF_3703 or ECSF_2217 | -
3-hydroxyacyl-CoA dehydrogenase (3-oxohexadecanoyl-CoA) | (S)-3-Hydroxyhexadecanoyl-CoA + NAD+ → 3-Oxohexadecanoyl-CoA + H+ + NADH | cytosol | 1.1.1.35, 1.1.1.211 | ECSF_3703 or ECSF_2217 | -
Acetyl-CoA acyltransferase (hexadecanoyl-CoA), (r) | 3-Oxooctadecanoyl-CoA + CoA ⇌ Acetyl-CoA + Palmitoyl-CoA (n-C16:0CoA) | cytosol | - | ECSF_2218 or ECSF_3702 | -
3-hydroxyacyl-CoA dehydrogenase (3-oxooctadecanoyl-CoA), peroxisomal | 3-Oxooctadecanoyl-CoA + H+ + NADH ⇌ (S)-3-Hydroxyoctadecanoyl-CoA + NAD+ | cytosol | 1.1.1.35 | ECSF_3703 or ECSF_2217 | -
3-hydroxyacyl-CoA dehydrogenase (3-oxooctadecanoyl-CoA) | (S)-3-Hydroxyoctadecanoyl-CoA + NAD+ → 3-Oxooctadecanoyl-CoA + H+ + NADH | cytosol | 1.1.1.35 | ECSF_3703 or ECSF_2217 | -

Genes: ECSF_2106, ECSF_2218, ECSF_3702, ECSF_0200, ECSF_2193, ECSF_3079, ECSF_3080, ECSF_0228, ECSF_0993, ECSF_0990, ECSF_3703, ECSF_2217, ECSF_2200, ECSF_0994, ECSF_0991

Subsystem: Membrane Lipid Metabolism